Automatic matches of the figure's words to Caenorhabditis elegans gene names (unchecked): daf-9, ins-4, ins-5, ins-6, ins-7, daf-16, daf-5, daf-12, daf-3, dbl-1, ins-18, ins-33, ins-35, daf-2, cdk-4

Caption: Model for gene regulatory events under the control of TGFβ signaling. Transcriptional regulatory events suggested by expression data in this paper are indicated in red. The TGFβ pathway is shown in green; DAF-3 and DAF-5 form a transcription factor complex that function in neurons to control dauer entry [9]. DAF-3 and DAF-5 are shown regulating DAF-9 and DAF-12 indirectly because these genes are likely to be regulated in non-neuronal tissues. Insulin genes are shown as directly regulated by DAF-3 and DAF-5, but it is equally likely that these genes are regulated by feedback from the insulin pathway or by DAF-12.
Paper: Regulation of signaling genes by TGFβ during entry into dauer diapause in C. elegans. Tao Liu, et al. BMC Dev Biol. 2004;4:11-11. PMC524168, F4
Pathway figure: Model for gene regulatory events under the control of TGFB signaling
